Nitrate reduction (denitrification) in Neorhizobium galegae (Rhizobium galegae)

Class: Nitrogen metabolism

Sub-pathway: dinitrogen from nitrate
Step 2 of 4: Copper-containing nitrite reductase, gene nirU, UniProt Q01537, EC 1.7.2.1
  nitric oxide + Fe(III)-[cytochrome c] + H2O = Fe(II)-[cytochrome c] + nitrite + 2 H(+) [RHEA:15233]
  Cofactors: Cu(2+), Cu(+), FAD
  Location: Periplasm
